CPSF2: pathway-derived functional interactions
Reactome functional interaction network. Organism: Homo sapiens.

CPSF2 is acted on by [activation] AAAS, NDC1, NUP107, NUP133, NUP153, NUP155, NUP160, NUP188, NUP205, NUP210, NUP214, NUP35, NUP37, NUP42, NUP43, NUP50, NUP54, NUP58, NUP62, NUP85, NUP88, NUP93, NUP98, POM121, POM121C, RAE1, RANBP2, SEC13, SEH1L, TPR.
CPSF2 is acted on by [catalysis, same complex, shared input] CLP1, CPSF6, CPSF7, NUDT21, PCF11.
CPSF2 is functionally linked, without direction, to [same complex, shared input] ALYREF, CHTOP, CSTF1, CSTF2, CSTF2T, CSTF3, DDX39A, DDX39B, NCBP1, NCBP2, PABPN1, PAPOLA, POLDIP3, SARNP, THOC1, THOC2, THOC3, THOC5, THOC6, THOC7, ZC3H11A.
CPSF2 is functionally linked, without direction, to [same complex] AQR, BCAS2, BUD31, CASC3, CCAR1, CD2BP2, CDC40, CDC5L, CHERP, CPSF1, CPSF3, CPSF4, CRNKL1, CTNNBL1, CWC15, CWC22, CWC25, CWC27, DDX23, DDX42, DDX46, DDX5, DHX15, DHX16, DHX38, DHX9, DNAJC8, EFTUD2, EIF4A3, ELAVL1, ELAVL2, FIP1L1, FUS, GPKOW, GTF2F1, GTF2F2, HNRNPA0, HNRNPA1, HNRNPA2B1, HNRNPA3, HNRNPC, HNRNPD, HNRNPF, HNRNPH1, HNRNPH2, HNRNPK, HNRNPL, HNRNPM, HNRNPR, HNRNPU, HNRNPUL1, HSPA8, ISY1, MAGOH, MAGOHB, PCBP1, PCBP2, PHF5A, PLRG1, POLR2A, POLR2B, POLR2C, POLR2D, POLR2E, POLR2F, POLR2G, POLR2H, POLR2I, POLR2J, POLR2K, POLR2L, PPIE, PPIL1, PQBP1, PRCC, PRPF19, PRPF6, PRPF8, PTBP1, PUF60, RBM17, RBM22, RBM5, RBM8A, RBMX, RNPS1, SF3A1, SF3A2, SF3A3, SF3B1, SF3B2, SF3B3, SF3B4, SF3B5, SF3B6, SLU7, SMNDC1, SNRNP200, SNRNP40, SNRPA1, SNRPB, SNRPB2, SNRPD1, SNRPD2, SNRPD3, SNRPE, SNRPF, SNRPG, SNRPN, SNW1, SRRM1, SRRM2, SRRT, SRSF1, SRSF11, SRSF2, SRSF3, SRSF4, SRSF5, SRSF6, SRSF7, SRSF9, SUGP1, SYMPK, TXNL4A, U2AF1, U2AF1L4, U2AF2, U2SURP, UPF3B, WBP11, WDR33, XAB2, YBX1.
CPSF2 is functionally linked, without direction, to [shared input] NXF1.